Schematic representation of the model to simulate the dynamic behavior of the GSH-ASC pathway in chloroplasts
Computer Simulation of the Dynamic Behavior of the Glutathione-Ascorbate Redox Cycle in Chloroplasts. Edelmira Valero, et al. Plant Physiol. 2009 Apr;149(4):1958-1969. PMC2663743, F1

Schematic representation of the model to simulate the dynamic behavior of the GSH-ASC pathway in chloroplasts. ki values (i = 3–8) are apparent bimolecular rate constants for the spontaneous steps included in the model.
